Organism: Homo sapiens

Ligands in cell-cell communication lists:
- WNT1 (Proto-oncogene Wnt-1): listed by CellPhoneDB v5; Signaling by WNT; ligand-receptor; PMID 24532711
- WNT11 (Protein Wnt-11): listed by CellPhoneDB v5; Signaling by WNT; ligand-receptor; PMID 24532711
- WNT16 (Protein Wnt-16): listed by CellPhoneDB v5; Signaling by WNT; ligand-receptor; PMID 24532711
- WNT2 (Protein Wnt-2): listed by CellPhoneDB v5; Signaling by WNT; ligand-receptor; PMID 24532711
- WNT2B (Protein Wnt-2b): listed by CellPhoneDB v5; Signaling by WNT; ligand-receptor; PMID 24532711
- WNT3 (Proto-oncogene Wnt-3): listed by CellPhoneDB v5; Signaling by WNT; ligand-receptor; PMID 24532711
- WNT3A (Protein Wnt-3a): listed by CellPhoneDB v5; Signaling by WNT; ligand-receptor; PMID 24532711
- WNT4 (Protein Wnt-4): listed by CellPhoneDB v5; Signaling by WNT; ligand-receptor; PMID 24532711
- WNT5A (Protein Wnt-5a): listed by CellPhoneDB v5; Signaling by WNT; ligand-receptor; PMID 24532711
- WNT5B (Protein Wnt-5b): listed by CellPhoneDB v5; Signaling by WNT; ligand-receptor; PMID 24532711
- WNT6 (Protein Wnt-6): listed by CellPhoneDB v5; Signaling by WNT; ligand-receptor; PMID 24532711
- WNT7A (Protein Wnt-7a): listed by CellPhoneDB v5; Signaling by WNT; ligand-receptor; PMID 24532711
- WNT7B (Protein Wnt-7b): listed by CellPhoneDB v5; Signaling by WNT; ligand-receptor; PMID 24032637
- WNT8A (Protein Wnt-8a): listed by CellPhoneDB v5; Signaling by WNT; ligand-receptor; PMID 24532711
- WNT8B (Protein Wnt-8b): listed by CellPhoneDB v5; Signaling by WNT; ligand-receptor; PMID 24532711
- WNT9A (Protein Wnt-9a): listed by CellPhoneDB v5; Signaling by WNT; ligand-receptor; PMID 24532711
- WNT9B (Protein Wnt-9b): listed by CellPhoneDB v5; Signaling by WNT; ligand-receptor; PMID 24532711

Receptor: LRP6+FZD10